Organism: Homo sapiens

Receptors in cell-cell communication lists:
FZD1 (Frizzled-1): listed by Baccin 2019 (via LIANA), CellCall (via LIANA), CellChatDB (via LIANA), CellChatDB v2, CellPhoneDB (via LIANA), CellTalkDB, Cellinker (via LIANA), ConnectomeDB2025, EMBRACE (via LIANA), Kirouac 2010 (via LIANA), LIANA consensus, LRdb, NicheNet v1, NicheNet v2, OmniPath ligrecextra, Pavlicev 2017, Qiao 2014, Ramilowski 2015, connectomeDB2020, iTALK; ncWNT signalling; secreted signaling; KEGG: hsa04310; secreted ligand; inferred from the human pair; literature supported; predicted; stimulation; PMID 10557084, 25605717
FZD5 (Frizzled-5): listed by Baccin 2019 (via LIANA), CellCall (via LIANA), CellChatDB (via LIANA), CellChatDB v2, CellPhoneDB (via LIANA), CellTalkDB, Cellinker (via LIANA), ConnectomeDB2025, EMBRACE (via LIANA), ICELLNET (via LIANA), LIANA consensus, LRdb, NicheNet v1, NicheNet v2, OmniPath ligrecextra, Pavlicev 2017, Qiao 2014, Ramilowski 2015, connectomeDB2020, iTALK; ncWNT signalling; secreted signaling; KEGG: hsa04310; secreted ligand; literature supported; predicted; stimulation; PMID 9054360, 11092808, 25605717, 35295855, 37014927, 23331499
FZD2 (Frizzled-2): listed by Baccin 2019 (via LIANA), CellCall (via LIANA), CellChatDB (via LIANA), CellChatDB v2, CellPhoneDB (via LIANA), CellTalkDB, Cellinker (via LIANA), ConnectomeDB2025, EMBRACE (via LIANA), LIANA consensus, LRdb, NicheNet v1, NicheNet v2, OmniPath ligrecextra, Pavlicev 2017, Qiao 2014, Ramilowski 2015, connectomeDB2020, iTALK; ncWNT signalling; secreted signaling; KEGG: hsa04310; secreted ligand; inferred from the human pair; literature supported; stimulation; PMID 24032637, 9389482, 19910923, 25605717, 19008118, 2808370
FZD6 (Frizzled-6): listed by Baccin 2019 (via LIANA), CellCall (via LIANA), CellChatDB (via LIANA), CellChatDB v2, CellPhoneDB (via LIANA), CellTalkDB, Cellinker (via LIANA), ConnectomeDB2025, EMBRACE (via LIANA), Guide to Pharmacology (via LIANA), LIANA consensus, LRdb, NicheNet v1, NicheNet v2, OmniPath ligrecextra, Pavlicev 2017, Ramilowski 2015, connectomeDB2020, iTALK; ncWNT signalling; secreted signaling; KEGG: hsa04310; secreted ligand; literature supported; stimulation; PMID 26198319, 32196115, 32103204, 21665003, 24873871, 39174501, 16273260
FZD7 (Frizzled-7): listed by Baccin 2019 (via LIANA), CellCall (via LIANA), CellChatDB (via LIANA), CellChatDB v2, CellTalkDB, Cellinker (via LIANA), ConnectomeDB2025, EMBRACE (via LIANA), HPMR (via LIANA), LIANA consensus, LRdb, NicheNet v1, NicheNet v2, OmniPath ligrecextra, Pavlicev 2017, Ramilowski 2015, connectomeDB2020, iTALK; ncWNT signalling; secreted signaling; KEGG: hsa04310; secreted ligand; inferred from the human pair; literature supported; stimulation; PMID 26198319, 32196115, 10990458, 25605717
FZD4 (Frizzled-4): listed by Baccin 2019 (via LIANA), CellCall (via LIANA), CellChatDB (via LIANA), CellChatDB v2, CellTalkDB, Cellinker (via LIANA), ConnectomeDB2025, EMBRACE (via LIANA), HPMR (via LIANA), LIANA consensus, LRdb, NicheNet v1, NicheNet v2, OmniPath ligrecextra, Ramilowski 2015, connectomeDB2020, iTALK; ncWNT signalling; secreted signaling; KEGG: hsa04310; secreted ligand; literature supported; stimulation; PMID 26198319, 32196115, 10990458, 25605717, 27458145, 28546512, 23331499, 16602827
ROR1 (Inactive tyrosine-protein kinase transmembrane receptor ROR1): listed by Baccin 2019 (via LIANA), CellPhoneDB (via LIANA), CellPhoneDB v5, CellTalkDB, Cellinker (via LIANA), ConnectomeDB2025, EMBRACE (via LIANA), ICELLNET v2, LIANA consensus, LRdb, NicheNet v1, NicheNet v2, OmniPath ligrecextra, Qiao 2014, Ramilowski 2015, connectomeDB2020, iTALK; Signaling by WNT; ligand-receptor; Wnt pathway; secreted ligand; literature supported; predicted; stimulation; PMID 27162350, 18287027, 21481194, 23151663, 23331499, 22343533, 26690702
ROR2 (Tyrosine-protein kinase transmembrane receptor ROR2): listed by Baccin 2019 (via LIANA), CellPhoneDB (via LIANA), CellPhoneDB v5, CellTalkDB, Cellinker (via LIANA), ConnectomeDB2025, EMBRACE (via LIANA), ICELLNET v2, LIANA consensus, LRdb, NicheNet v1, NicheNet v2, OmniPath ligrecextra, Qiao 2014, Ramilowski 2015, connectomeDB2020, iTALK; Signaling by WNT; ligand-receptor; Wnt pathway; secreted ligand; literature supported; predicted; stimulation; PMID 16602827, 12839624, 38780011, 39229119, 20215527, 18606138, 22017973, 21069266, 17203201, 23331499, 26690702
FZD8 (Frizzled-8): listed by Baccin 2019 (via LIANA), CellCall (via LIANA), CellChatDB (via LIANA), CellChatDB v2, CellTalkDB, ConnectomeDB2025, EMBRACE (via LIANA), LIANA consensus, LRdb, NicheNet v1, NicheNet v2, OmniPath ligrecextra, Ramilowski 2015, connectomeDB2020, iTALK; ncWNT signalling; secreted signaling; KEGG: hsa04310; secreted ligand; inferred from the human pair; literature supported; predicted; stimulation; PMID 21518267, 20093360, 25605717
FZD3 (Frizzled-3): listed by CellCall (via LIANA), CellChatDB (via LIANA), CellChatDB v2, CellPhoneDB (via LIANA), CellTalkDB, Cellinker (via LIANA), ConnectomeDB2025, LIANA consensus, LRdb, NicheNet v1, NicheNet v2, OmniPath ligrecextra, Pavlicev 2017, connectomeDB2020; ncWNT signalling; secreted signaling; KEGG: hsa04310; secreted ligand; predicted; stimulation; PMID 24032637, 39174501, 21903638, 17804197, 16273260, 15578921
RYK (Inactive tyrosine-protein kinase RYK): listed by Baccin 2019 (via LIANA), CellTalkDB, Cellinker (via LIANA), ConnectomeDB2025, EMBRACE (via LIANA), HPMR (via LIANA), LIANA consensus, LRdb, NicheNet v1, NicheNet v2, OmniPath ligrecextra, Ramilowski 2015, connectomeDB2020, iTALK; secreted ligand; literature supported; stimulation; PMID 15598975, 16723543, 29930766, 33178184, 22773843
LRP5 (Low-density lipoprotein receptor-related protein 5): listed by Baccin 2019 (via LIANA), CellCall (via LIANA), CellTalkDB, ConnectomeDB2025, EMBRACE (via LIANA), LIANA consensus, LRdb, NicheNet v1, NicheNet v2, OmniPath ligrecextra, Ramilowski 2015, connectomeDB2020, iTALK; secreted ligand; literature supported; predicted; PMID 16602827, 35295855, 19056682
MCAM (Cell surface glycoprotein MUC18): listed by CellChatDB (via LIANA), CellChatDB v2, CellTalkDB, Cellinker (via LIANA), ConnectomeDB2025, EMBRACE (via LIANA), LIANA consensus, LRdb, NicheNet v2, OmniPath ligrecextra, Ramilowski 2015, connectomeDB2020, iTALK; ncWNT signalling; secreted signaling; secreted ligand; literature supported; PMID 24335906
LRP6 (Low-density lipoprotein receptor-related protein 6): listed by Baccin 2019 (via LIANA), CellCall (via LIANA), CellTalkDB, Cellinker (via LIANA), ConnectomeDB2025, LIANA consensus, NicheNet v1, NicheNet v2; inferred from the human pair; predicted; PMID 23462101, 19056682
FZD9 (Frizzled-9): listed by CellCall (via LIANA), CellChatDB (via LIANA), CellChatDB v2, CellTalkDB, ConnectomeDB2025, LIANA consensus, OmniPath ligrecextra; ncWNT signalling; secreted signaling; KEGG: hsa04310; inferred from the human pair; stimulation; PMID 27402827
ADRB2 (Beta-2 adrenergic receptor): listed by CellTalkDB, LIANA consensus, LRdb, NicheNet v1, OmniPath ligrecextra; predicted; PMID 32196115
FZD10 (Frizzled-10): listed by CellCall (via LIANA), CellChatDB (via LIANA), CellChatDB v2, LIANA consensus, OmniPath ligrecextra; ncWNT signalling; secreted signaling; KEGG: hsa04310; stimulation
LDLR (Low-density lipoprotein receptor): listed by CellTalkDB, LIANA consensus, LRdb, NicheNet v1, OmniPath ligrecextra; predicted; PMID 32196115
LRP2 (Low-density lipoprotein receptor-related protein 2): listed by CellTalkDB, LIANA consensus, LRdb, NicheNet v1, OmniPath ligrecextra; predicted; PMID 32196115
ANTXR1 (Anthrax toxin receptor 1): listed by CellPhoneDB (via LIANA), CellTalkDB, LIANA consensus, NicheNet v1; predicted; PMID 32103204
PTPRK (Receptor-type tyrosine-protein phosphatase kappa): listed by CellPhoneDB (via LIANA), CellTalkDB, LIANA consensus, NicheNet v1; predicted; PMID 32103204
EPHA7 (Ephrin type-A receptor 7): listed by CellPhoneDB (via LIANA), CellTalkDB, LIANA consensus; PMID 32103204
PTK7 (Inactive tyrosine-protein kinase 7): listed by CellTalkDB, ConnectomeDB2025, LIANA consensus; PMID 26499793
VANGL2 (Vang-like protein 2): listed by CellTalkDB, ConnectomeDB2025, LIANA consensus; inferred from the human pair; PMID 21316585
FRZB (Secreted frizzled-related protein 3): listed by CellPhoneDB v5, NicheNet v1; Signaling by WNT inhibition; ligand-ligand; inhibitory; predicted; PMID 12775774
SFRP1 (Secreted frizzled-related protein 1): listed by CellPhoneDB v5, NicheNet v1; Signaling by WNT inhibition; ligand-ligand; inhibitory; predicted; PMID 12775774
APP (Amyloid-beta precursor protein): listed by ConnectomeDB2025; inferred from the human pair; PMID 34515635
AVPR2 (Vasopressin V2 receptor): listed by NicheNet v1; predicted
CD3D (T-cell surface glycoprotein CD3 delta chain): listed by NicheNet v1; predicted
CD3G (T-cell surface glycoprotein CD3 gamma chain): listed by NicheNet v1; predicted
CD4 (T-cell surface glycoprotein CD4): listed by NicheNet v1; predicted
CER1 (Cerberus): listed by CellPhoneDB v5; Signaling by WNT inhibition; ligand-ligand; inhibitory; PMID 10067895
CFTR (Cystic fibrosis transmembrane conductance regulator): listed by NicheNet v1; predicted
CHRM2 (Muscarinic acetylcholine receptor M2): listed by NicheNet v1; predicted
CTHRC1 (Collagen triple helix repeat-containing protein 1): listed by Cellinker (via LIANA)
DAB2 (Disabled homolog 2): listed by NicheNet v1; predicted
EGFR (Epidermal growth factor receptor): listed by NicheNet v1; predicted
FZD1+LRP5: listed by ICELLNET v2; Wnt pathway; PMID 24032637, 35303793
FZD1+LRP6: listed by ICELLNET v2; Wnt pathway; PMID 24032637, 35303793
FZD2+LRP5: listed by ICELLNET v2; Wnt pathway; PMID 24032637, 35303793
FZD2+LRP6: listed by ICELLNET v2; Wnt pathway; PMID 24032637, 35303793
FZD3+LRP5: listed by ICELLNET v2; Wnt pathway; PMID 24032637, 35303793
FZD3+LRP6: listed by ICELLNET v2; Wnt pathway; PMID 24032637, 35303793
FZD4+LRP5: listed by ICELLNET v2; Wnt pathway; PMID 16602827
FZD5+LRP5: listed by ICELLNET v2; Wnt pathway; PMID 24032637, 35303793
FZD5+LRP6: listed by ICELLNET v2; Wnt pathway; PMID 24032637, 35303793
FZD6+LRP5: listed by ICELLNET v2; Wnt pathway; PMID 24032637, 35303793
FZD6+LRP6: listed by ICELLNET v2; Wnt pathway; PMID 24032637, 35303793
FZD8+RYK: listed by OmniPath ligrecextra
GPC4 (Glypican-4): listed by NicheNet v1; predicted
IGF2R (Cation-independent mannose-6-phosphate receptor): listed by NicheNet v1; predicted
LRP5+FZD10: listed by CellPhoneDB v5; Signaling by WNT; ligand-receptor; PMID 24532711
LRP5+FZD2: listed by CellPhoneDB v5; Signaling by WNT; ligand-receptor; PMID 24032637
LRP5+FZD3: listed by CellPhoneDB v5; Signaling by WNT; ligand-receptor; PMID 24032637
LRP5+FZD4: listed by CellPhoneDB v5; Signaling by WNT; ligand-receptor; PMID 24532711
LRP5+FZD5: listed by CellPhoneDB v5; Signaling by WNT; ligand-receptor; PMID 24032637
LRP5+FZD6: listed by CellPhoneDB v5; Signaling by WNT; ligand-receptor; PMID 24532711
LRP5+FZD7: listed by CellPhoneDB v5; Signaling by WNT; ligand-receptor; PMID 24532711
LRP5+FZD8: listed by CellPhoneDB v5; Signaling by WNT; ligand-receptor; PMID 24532711
LRP5+FZD9: listed by CellPhoneDB v5; Signaling by WNT; ligand-receptor; PMID 24532711
LRP6+FZD10: listed by CellPhoneDB v5; Signaling by WNT; ligand-receptor; PMID 24532711
LRP6+FZD2: listed by CellPhoneDB v5; Signaling by WNT; ligand-receptor; PMID 24032637
LRP6+FZD3: listed by CellPhoneDB v5; Signaling by WNT; ligand-receptor; PMID 24032637
LRP6+FZD4: listed by CellPhoneDB v5; Signaling by WNT; ligand-receptor; PMID 24532711
LRP6+FZD5: listed by CellPhoneDB v5; Signaling by WNT; ligand-receptor; PMID 24532711
LRP6+FZD6: listed by CellPhoneDB v5; Signaling by WNT; ligand-receptor; PMID 24532711
LRP6+FZD7: listed by CellPhoneDB v5; Signaling by WNT; ligand-receptor; PMID 24532711
LRP6+FZD8: listed by CellPhoneDB v5; Signaling by WNT; ligand-receptor; PMID 24532711
LRP6+FZD9: listed by CellPhoneDB v5; Signaling by WNT; ligand-receptor; PMID 24532711
M6PR (Cation-dependent mannose-6-phosphate receptor): listed by NicheNet v1; predicted
RYK+FZD8: listed by CellPhoneDB v5; Signaling by WNT; ligand-receptor
SCARB2 (Lysosome membrane protein 2): listed by NicheNet v1; predicted
SFRP2 (Secreted frizzled-related protein 2): listed by CellPhoneDB v5; Signaling by WNT inhibition; ligand-ligand; inhibitory; PMID 12775774
SFRP4 (Secreted frizzled-related protein 4): listed by CellPhoneDB v5; Signaling by WNT inhibition; ligand-ligand; inhibitory; PMID 12775774
SFRP5 (Secreted frizzled-related protein 5): listed by CellPhoneDB v5; Signaling by WNT inhibition; ligand-ligand; inhibitory; PMID 12775774
TFRC (Transferrin receptor protein 1): listed by NicheNet v1; predicted
TLR2 (Toll-like receptor 2): listed by ConnectomeDB2025; PMID 31098409
TLR4 (Toll-like receptor 4): listed by ConnectomeDB2025; PMID 31098409
TMEM67 (Meckelin): listed by ConnectomeDB2025; inferred from the human pair; PMID 26035863
WIF1 (Wnt inhibitory factor 1): listed by CellPhoneDB v5; Signaling by WNT inhibition; ligand-ligand; inhibitory; PMID 12775774

Ligand: WNT5A
Protein name: Protein Wnt-5a